Compound: Cyclochlorotine
KEGG compound C19379

## Properties
  Formula: C24H31Cl2N5O7
  Exact mass: 571.1601
  Mol weight: 572.43

## Classification
  Natural toxins > Fungal toxins > Mycotoxins > Others

## Cross-references
  CAS: 12663-46-6
  PubChem: 124490051
